Pathway figure: Schematic illustration showing the main cascade of molecules in cardiomyocytes subjected to ischemia/reperfusion insult and the mechanism of acacetin effects
Paper: The Natural Flavone Acacetin Confers Cardiomyocyte Protection Against Hypoxia/Reoxygenation Injury via AMPK-Mediated Activation of Nrf2 Signaling Pathway. Wei-Yin Wu, et al. Front Pharmacol. 2018;9:497. PMC5962741, FIGURE 10

Caption: Schematic illustration showing the main cascade of molecules in cardiomyocytes subjected to ischemia/reperfusion insult and the mechanism of acacetin effects. Cardiomyocytes suffering from hypoxia/reoxygenation induces oxidative stress and triggers ROS production that induces inflammation and apoptosis via releasing the pro-inflammatory cytokines TLR-4 and IL-6 which increase the apoptotic proteins Bax and cleaved caspase-3, and decrease anti-inflammatory factor IL-10 and anti-apoptotic protein Bcl-2. Acacetin activates Nrf2 by stimulating AMPK, and increasing HO-1, SOD1, and SOD2, thereby conferring protection to cardiomyocytes against hypoxia/reoxygenation insult by reducing ROS production and inhibiting inflammation and apoptosis.
